tetramycolyl-hexaarabinoside--tdm1--tdm4--tre---Mtb (cpd16994) in ModelSEED biochemistry

formula C367H702O41, charge 0, mass 5762.0

BiGG tmha3

Formed in:
- TRHL + trehalose-dimycolate--alpha-mycolate--methoxymycolate-tdm1 + trehalose-dimycolate--alpha-mycolate--methoxymycolate-tdm4 <=> 2 H2O + tetramycolyl-hexaarabinoside--tdm1--tdm4--tre---Mtb (rxn13539)
Consumed in:
- tetramycolyl-hexaarabinoside--tdm1--tdm4--tre---Mtb <=> tetra-mycolyl-hexa-arabinose-compounds--all (rxn13545)